The Ca+ Channel Auxiliary Subunit γ1-γ8 (CCAγ) Family (TC 8.A.16)

Transporter Classification Database family. Class 8: Accessory Factors Involved in Transport; subclass 8.A: Auxiliary transport proteins. Superfamily: Tetraspan Junctional Complex Protein or MARVEL (4JC) Superfamily. 24 transport systems.

8.A.16.1.1  Calcium channel γ1-subunit, CACNG1 of 222 aas and 4 TMSs. Evolution of the family of gamma subunits has been presented and discussed (Burgess et al. 2001). Mutations in genes encoding proteins involved in ion channel function (including CACNG1) may be responsible for the aggressive behavior of a tumor (Sharma et al. 2019).
Example: CACNG1 from Homo sapiens [Vertebrate animals]
Protein: CACNG1 (Q06432) - Voltage-dependent calcium channel gamma-1 subunit - Homo sapiens (Human) - 4 TMS - Membrane / Multi-pass membrane protein
OMIM: 114209
PMIDs: 8387489, 14702039, 15489334, 8404045
Pfam: PF00822

8.A.16.1.2  Calcium channel γ6-subunit, CACNG6. Mediates inhibition of the low voltage-activated Cav3.1 channel by direct interaction involving a GxxxA motif in TMS1 (Lin et al. 2008).
Example: CACNG6 from Homo sapiens [Vertebrate animals]
Protein: CACNG6 (Q9BXT2) - Voltage-dependent calcium channel gamma-6 subunit - Homo sapiens (Human) - 4 TMS - Membrane / Multi-pass membrane protein
OMIM: 606898
PMIDs: 11170751, 11738816, 15489334

8.A.16.2.1  Transmembrane AMPA receptor (AMPAR) regulatory proteins, also called voltage-dependent Ca2+ channel γ2 subunits, TARPγ2, CACNG2, gamma-2 or Stargazin; regulate Ca(v)2.2 (TC# 1.A.1.11.19) as well as GIRK (TC# 1.A.2.1.3) (Tselnicker and Dascal 2010). TARPγ2 and TARPγ7 (8.A.16.2.5) can substitute for each other (Yamazaki et al. 2015). TARPs also enhance AMPAR function, altering ligand efficacy and receptor gating kinetics and shaping the postsynaptic response. Stargazin rescues gating deficiencies in AMPARs carrying mutations that destabilize the closed-cleft states of the ligand-binding domain (LBD), suggesting that stargazin stabilizes closed LBD states (MacLean et al. 2014). For Ca2+-permeable AMPARs, stargazin enhances receptor function by increasing single-channel conductance, slowing channel gating, increasing calcium permeability, and relieving the voltage-dependent block by endogenous intracellular polyamines (McGee et al. 2015). TARPs alter the conformations of pore-forming subunits and thereby affect antagonist interactions (Cokić and Stein 2008). By shifting the balance between AMPAR activation and desensitization, TARPs markedly facilitate the transduction of spillover-mediated synaptic signaling (Coombs et al. 2017). Stargazin plays a role in AMPA receptor trafficking through the early compartments of the biosynthetic pathway (Vandenberghe et al. 2005). Stargazin in complex with PSD-95 or PSD-95-assembled postsynaptic complexes form highly concentrated and dynamic condensates via phase separation, reminiscent of stargazin/PSD-95-mediated AMPAR synaptic clustering and trapping (Zeng et al. 2019). Positive allosteric modulators (PAMs) of AMPA receptors boost cognitive performance in clinical studies, and mibampator and BIIB104 discriminate between AMPARs complexed with distinct TARPs, and particularly those with lower stargazin/gamma2 efficacy such as BIIB104 (Ishii et al. 2020). TARPs modulate receptor-mediated paired-pulse depression and recovery from desensitization (Devi et al. 2020). The influence of the TARP gamma8-selective negative allosteric modulator JNJ-55511118 on AMPA receptor gating and channel conductance has been studied (Coombs et al. 2022). Aberrant hippocampal transmission and behavior in mice with a stargazin mutation has been linked to intellectual disability (Caldeira et al. 2022). Cryo-EM structures of human brain and cardiac Ca(V)1.2 bound with Ca(V)beta(3) to a chaperone - the ER membrane protein complex (EMC) - and of the assembled Ca(V)1.2-Ca(V)beta(3)-Ca(V)alpha(2)delta-1 channel. These structures provide a view of an EMC-client complex and define EMC sites - the transmembrane (TM) and cytoplasmic (Cyto) docks; interaction between these sites and the client channel causes partial extraction of a pore subunit and splays open the Ca(V)alpha(2)delta-interaction site. The structures identify the Ca(V)alpha(2)delta-binding site for gabapentinoid anti-pain and anti-anxiety drugs, show that EMC and Ca(V)alpha(2)delta interactions with the channel are mutually exclusive, and indicate that EMC-to-Ca(V)alpha(2)delta hand-off involves a divalent ion-dependent step and Ca(V)1.2 element ordering. Disruption of the EMC-Ca(V) complex compromises Ca(V) function, suggesting that the EMC functions as a channel holdase that facilitates channel assembly. The structures reveal a Ca(V) assembly intermediate and EMC client-binding sites that could have wide-ranging implications for the biogenesis of VGICs and other membrane proteins (Chen et al. 2023). Stargazin interacts with Arc cytoskeletal proteins (Avallone et al. 2023). TARPγ2 is required for normal AMPA receptor expression and function in direction-selective circuits of the mammalian retina (Stincic et al. 2023).
Example: CACNG2 of Homo sapiens (Q9Y698) [Mammals]
Protein: CACNG2 (Q9Y698) - Voltage-dependent calcium channel gamma-2 subunit - Homo sapiens (Human) - 4 TMS - Membrane / Multi-pass membrane protein
Structures: 5kk2, 6DLZ, 6DM0, 6DM1, 6O9G
OMIM: 602911
PMIDs: 10221464, 15461802, 10591208, 15489334
Pfam: PF00822

8.A.16.2.2  Voltage-dependent Ca2+ channel γ3 subunit, CACNG3Mammals
Example: CACNG3 of Homo sapiens (O60359)
Protein: CACNG3 (O60359) - Voltage-dependent calcium channel gamma-3 subunit - Homo sapiens (Human) - 4 TMS - Membrane / Multi-pass membrane protein
OMIM: 606403
PMIDs: 10221464, 10493829, 15489334
Pfam: PF00822

8.A.16.2.3  Voltage-dependent Ca2+ channel γ4 subunit, CACNG4MammalsCACNG4 of Homo sapiens (7656948)
Protein: CACNG4 (Q9UBN1) - Voltage-dependent calcium channel gamma-4 subunit - Homo sapiens (Human) - 4 TMS - Membrane / Multi-pass membrane protein
OMIM: 606404
PMIDs: 10613843, 14702039, 15489334
Pfam: PF00822

8.A.16.2.4  Voltage dependent Ca2+ channel γ5 subunit, CACNG5
Example: CACNG5 of Mus musculus (Q8VHW4) [Mammals]
Protein: Cacng5 (Q8VHW4) - Voltage-dependent calcium channel gamma-5 subunit - Mus musculus (Mouse) - 4 TMS - Membrane / Multi-pass membrane protein
PMIDs: 11738816
Pfam: PF00822

8.A.16.2.5  Voltage dependent Ca2+ channel γ7 (γ-7) subunit, CACNG7 or TARP γ7. Enhances synaptic expression and channel activity of Ca2+ permeable AMPA receptors (TC#1.A.10.1.1) (Studniarczyk et al. 2013; Kato et al. 2007).
Example: CACNG7 of Homo sapiens (P62955) [Mammals]
Protein: CACNG7 (P62955) - Voltage-dependent calcium channel gamma-7 subunit - Homo sapiens (Human) - 4 TMS - Membrane / Multi-pass membrane protein
OMIM: 606899
PMIDs: 11170751, 11738816, 11927536, 15489334, 17053785
Pfam: PF00822

8.A.16.2.6  Voltage dependent Ca2+ channel γ8 subunit, CACNG8 or TARP γ8, of 425 aas and 4 or 5 TMSs. It interacts with calcineurin to regulate AMPA receptor phosphorylation and trafficking (Itakura et al. 2014). It regulates the activity of L-type calcium channels that contain CACNA1C as the pore-forming subunit (Shi et al. 2010). It also regulates the gating properties of AMPARs while promoting their targeting to the cell membrane and synapses and modulating their gating properties by slowing their rates of activation, deactivation and desensitization and by mediating their resensitization (Kato et al. 2010). It does not show subunit-specific AMPA receptor regulation and regulates all AMPAR subunits. TARP gamma8 is predominantly expressed in the forebrain and is enriched in the hippocampus, a region associated with temporal lobe epilepsy, and may allow development of refined AMPAR epilepsy therapeutics (Dohrke et al. 2020). SNP rs10420324 in the AMPA receptor auxiliary subunit TARP gamma-8 regulates the susceptibility to antisocial personality disorder (Peng et al. 2021). The TARP gamma8-selective negative allosteric modulator JNJ-55511118 influences AMPA receptor gating and channel conductance (Coombs et al. 2022). TARP gamma-8 regulates the AMPAR which mediates various brain functions including learning and memory, and it has been imaged (Yu et al. 2022). A deficiency of transmembrane AMPA receptor regulatory protein gamma-8 leads to attention-deficit hyperactivity disorder-like behavior in mice (Bai et al. 2022). Negative modulation of AMPA receptors bound to transmembrane AMPA receptor regulatory protein gamma-8 blunts the positive reinforcing properties of alcohol and sucrose in a brain region-dependent manner in male mice (Hoffman et al. 2023). It is an AMPA receptor regulatory protein (TARP gamma-8) in the brain (Yamasaki et al. 2023).
Example: CACNG8 of Homo sapiens (Q8WXS5) [Mammals]
Protein: CACNG8 (Q8WXS5) - Voltage-dependent calcium channel gamma-8 subunit - Homo sapiens (Human) - 4 TMS - Membrane / Multi-pass membrane protein
OMIM: 606900
PMIDs: 11738816, 11170751
Pfam: PF00822

8.A.16.2.7  The cataract-associated protein TMEM114 (222 aas) (Glycosylated) (Maher et al., 2011)
Example: TMEM114 of Mus musculus (Q9D563) [Animals]
Protein: Tmem114 (Q9D563) - Transmembrane protein 114 - Mus musculus (Mouse) - 4 TMS - Cell membrane / Multi-pass membrane protein
PMIDs: 16141072, 15489334, 17492639, 21689651

8.A.16.2.8  Transmembrane protein 178AnimalsTMEM178 of Homo sapiens
Protein: TMEM178A (Q8NBL3) - Transmembrane protein 178A - Homo sapiens (Human) - 5 TMS - Membrane / Multi-pass membrane protein
PMIDs: 12975309, 16303743, 15815621, 15489334

8.A.16.2.9  Claudin domain-containing protein 1 (Membrane protein GENX-3745)AnimalsCLDND1 of Homo sapiens
Protein: CLDND1 (Q9NY35) - Claudin domain-containing protein 1 - Homo sapiens (Human) - 4 TMS - Membrane / Multi-pass membrane protein
PMIDs: 12036590, 11042152, 12975309, 16303743, 17974005, 15489334, 19349973

8.A.16.2.10  Voltage-dependent calcium channel gamma-8 subunit, a duplicated 8 TMS protein of 602 aas with two 4 TMS elements, with the first half belonging to subfamily 8.A.16.2 and the second half more similar to subfamily 8.A.16.1.
Example: Voltage-dependent calcium channel gamma-8 subunit of Tupaia chinensis (Chinese tree shrew)
Protein: L9L2Y7 - Voltage-dependent calcium channel gamma-8 subunit - Tupaia chinensis (Chinese tree shrew) - 7 TMS

8.A.16.2.11  Voltage-dependent calcium channel gamma-6 subunit, a duplicated 8 TMS protein of 630 aas with two 4 TMS elements, the first half belonging to subfamily 8.A.16.2 and the second half more similar to subfamily 8.A.16.1. This protein and 8.A.16.2.10 have internal duplications and 8 TMSs instead of the usual 4 TMSs.
Example: Voltage-dependent calcium channel gamma-6 subunit of Heterocephalus glaber (Naked mole rat)
Protein: G5CBF3 - Voltage-dependent calcium channel gamma-6 subunit - Heterocephalus glaber (Naked mole rat) - 8 TMS

8.A.16.2.12  TARP Cacng2a (Stargazin homologue) of 324 aas. Regulates the trafficking and gating properties of AMPA-selective glutamate receptors (AMPARs), promoting their targeting to the cell membrane and synapses and modulating their gating properties by slowing their rates of activation, deactivation and desensitization. Regulates all AMPAR subunits. Thought to stabilize the calcium channel in an inactivated (closed) state (Roy et al. 2016).
Example: Cacng2a of Danio rerio (Zebrafish) (Brachydanio rerio)
Protein: cacng2a (Q6PFS3) - Voltage-dependent calcium channel gamma subunit - Danio rerio (Zebrafish) - 4 TMS - Membrane / Multi-pass membrane protein

8.A.16.3.1  Tetrameric tetraspanin MP20 (4 TMS scaffold protein; Gonen et al., 2007). Proteomics of the ocular lens revealed palmitoylation (Wang and Schey 2018).
Example: Tetraspanin MP20 of Rattus norvegicus (P54825) [Animals]
Protein: Lim2 (P54825) - Lens fiber membrane intrinsic protein - Rattus norvegicus (Rat) - 4 TMS - Membrane / Multi-pass membrane protein
PMIDs: 7679355, 8137630, 2584203
Pfam: PF00822

8.A.16.3.2  Uncharacterized protein of 273 aas and 4 TMSs. According to Pfam, it belongs to the Claudin2 superfamily.
Example: TMEM202 homologue of Homo sapiens (Human)
Protein: TMEM202 (A6NGA9) - Transmembrane protein 202 - Homo sapiens (Human) - 4 TMS - Membrane / Multi-pass membrane protein

8.A.16.4.1  Invertebrate claudin-like cell junctional protein, Vab-1, of 211 aas and 4 TMSs. Regulates cell adhesion, intercellular signalling, cell morphology and paracellular small molecule passage (Simske and Hardin 2011).
Example: Vab-1 of Caenorhabditis elegans [Animals]
Protein: vab-9 (G5ED30) - Cell junction protein VAB-9 - Caenorhabditis elegans - 4 TMS

8.A.16.4.2  Uncharacterized protein of 198 aas and 4 TMSs
Example: UP of Capitella teleta (Polychaete worm) [Animals]
Protein: R7TFA9 - Uncharacterized protein - Capitella teleta (Polychaete worm) - 4 TMS

8.A.16.4.3  p53 apoptosis effector, related to PMP-22, PERP, PCP1, KRTCAP1, PIGPC1, THW, of 193 aas and 4 TMSs in a 1 + 3 TMS arrangement (Attardi et al. 2000).
Example: PERP of Homo sapiens
Protein: PERP (Q96FX8) - p53 apoptosis effector related to PMP-22 - Homo sapiens (Human) - 4 TMS - Cell junction

8.A.16.4.4  TMEM47; BCMP1; TM4SF10 of 181 aas and 4 TMSs. It regulates cell junction organization in epithelial cells and may play a role in the transition from adherens junction to tight junction assembly. It is a possible biomarkers for accurate identification of mesenchymal stromal cells (Brinkhof et al. 2020)
Example: TMEM47 of Homo sapiens
Protein: TMEM47 (Q9BQJ4) - Transmembrane protein 47 - Homo sapiens (Human) - 4 TMS - Membrane / Multi-pass membrane protein

8.A.16.5.1  Germ cell-specific gene 1 protein of 349 aas and 4 TMSs, GSG1.
Example: GSG1 of Homo sapiens [Animals]
Protein: GSG1 (Q2KHT4) - Germ cell-specific gene 1 protein - Homo sapiens (Human) - 4 TMS - Endoplasmic reticulum membrane / Multi-pass membrane protein

8.A.16.5.2  Uncharacterized protein of 245 aas and 4 TMSs.
Example: UP of Branchiostoma floridae (Florida lancelet) [Animals]
Protein: C3YFR5 - Putative uncharacterized protein - Branchiostoma floridae (Florida lancelet) - 4 TMS

8.A.16.5.3  Germ cell-specific gene-1-like (GSG1L) protein of 331 aas and 4 TMS in a 1 (N-terminal) + 3 TMS arrangement. Calcium-permeable AMPA receptors (TC# 1.A.10) are specific for the neurotransmitter glutamate. They contribute to various forms of synaptic plasticity. Alterations in their expression or regulation are seen in a number of neurological conditions including stroke, motor neuron disease, and cocaine addiction. Several groups of auxiliary transmembrane proteins have been described that enhance the function and cell-surface expression of AMPARs, but GSG1L decreases channel conductance and calcium permeability while increasing polyamine-dependent rectification by diminishing outward current (McGee et al. 2015). GSG1L favors the AMPAR desensitized state, where channel closure is facilitated by large structural rearrangements in the AMPAR extracellular domain, with ligand-binding domain dimers losing their local 2-fold rotational symmetry. AMPAR auxiliary subunits probably share a modular architecture (Twomey et al. 2017). It may also be a subunit of AMPA receptors (Matthews et al. 2021). Alternative splicing of the flip/flop cassette and TARP auxiliary subunits engage in a privileged relationship that fine-tunes AMPA receptor gating (Perozzo et al. 2023). Inclusion of the spider toxin analogue 1‑naphthylacetyl spermine (NASPM) in the intracellular solution results in complete block of GluA1-mediated outward currents irrespective of the type of associated auxiliary subunit. In neurons from GluA2-knockout mice expressing only CP-AMPARs, intracellular NASPM, unlike spermine, completely blocks outward synaptic currents. Thus, Coombs et al. 2023 identified a functional measure of CP-AMPARs that is unaffected by their auxiliary subunit content. Transmembrane AMPA receptor regulatory proteins (TARPs) and germ cell-specific gene 1-like protein (GSG1L) are claudin-type AMPA receptor (AMPAR) auxiliary subunits that profoundly regulate glutamatergic synapse strength and plasticity (Perozzo et al. 2023).
Example: GSG1L OF Homo sapiens
Protein: GSG1L (Q6UXU4) - Germ cell-specific gene 1-like protein - Homo sapiens (Human) - 4 TMS - Cell membrane / Multi-pass membrane protein

8.A.16.6.1  Voltage-dependent Ca2+ channel γ-like subunit (211 aas; 3 TMSs) (Klugbauer et al., 2000)AnimalsCcgL of Mus musculus (Q9JJV3)
Protein: Tmem37 (Q9JJV3) - Voltage-dependent calcium channel gamma-like subunit - Mus musculus (Mouse) - 4 TMS - Membrane / Multi-pass membrane protein
PMIDs: 10734232, 16141072, 15489334